tetraarsenic tetrasulfide
Homo sapiens, Comparative Toxicogenomics Database, MeSH C534735

Tetraarsenic tetrasulfide results in increased expression of mRNA:
- ATF4, ATF6, CBL, CUL1, EIF2AK3, FBXO16, FBXW4P1, P4HB, PDIA3, PDIA4 (PMID 19208803)
- HMOX1 (PMID 26110921)

Tetraarsenic tetrasulfide affects the expression of protein:
- ACTB, ARHGDIB, HMGB1, PCBP1, PGM1, TUBB (PMID 24430359)

Tetraarsenic tetrasulfide results in increased expression of protein:
- ATF6, P4HB, PDIA3, PDIA4 (PMID 19208803)
- MYC (PMID 26586936)
- TP53 (PMID 26110921)

Tetraarsenic tetrasulfide results in decreased expression of protein:
- CCND1, PTGS2 (PMID 26586936)
- EIF4E (PMID 19208803)
- RELA (PMID 26110921)
- SET (PMID 24430359)

Tetraarsenic tetrasulfide results in decreased expression of mRNA:
- CASP3, RELA (PMID 26110921)
- SET (PMID 24430359)

Tetraarsenic tetrasulfide results in increased cleavage of protein:
- CASP12, CASP3 (PMID 26110921)

Tetraarsenic tetrasulfide results in decreased expression of protein modified form:
- EIF4EBP1 (PMID 19208803)

Tetraarsenic tetrasulfide affects the expression of mRNA:
- XBP1 (PMID 19208803)

Interactions in context:
- [Imatinib Mesylate co-treated with tetraarsenic tetrasulfide] results in decreased expression of ALDH2 mRNA (PMID 19208803)
- [Imatinib Mesylate co-treated with tetraarsenic tetrasulfide] results in decreased expression of ALDOC mRNA (PMID 19208803)
- [tetraarsenic tetrasulfide co-treated with Arsenic Trioxide] results in increased expression of BAX mRNA (PMID 26110921)
- [tetraarsenic tetrasulfide co-treated with Arsenic Trioxide] results in increased expression of BAX protein (PMID 26110921)
- [tetraarsenic tetrasulfide co-treated with Arsenic Trioxide] results in decreased expression of BCL2 mRNA (PMID 26110921)
- [tetraarsenic tetrasulfide co-treated with Arsenic Trioxide] results in decreased expression of BCL2 protein (PMID 26110921)
- tetraarsenic tetrasulfide promotes the reaction [Celecoxib results in decreased expression of BCL2 protein] (PMID 26586936)
- tetraarsenic tetrasulfide promotes the reaction [Cisplatin results in decreased expression of BCL2 protein] (PMID 26586936)
- [tetraarsenic tetrasulfide co-treated with Imatinib Mesylate] results in decreased expression of BIRC2 mRNA (PMID 19208803)
- tetraarsenic tetrasulfide promotes the reaction [(+)-JQ1 compound results in decreased expression of BRD4 protein] (PMID 26586936)
- Arsenic Trioxide promotes the reaction [tetraarsenic tetrasulfide results in increased cleavage of CASP12 protein] (PMID 26110921)
- tetraarsenic tetrasulfide promotes the reaction [Arsenic Trioxide results in increased cleavage of CASP12 protein] (PMID 26110921)
- Arsenic Trioxide promotes the reaction [tetraarsenic tetrasulfide results in decreased expression of CASP3 mRNA] (PMID 26110921)
- Arsenic Trioxide promotes the reaction [tetraarsenic tetrasulfide results in increased cleavage of CASP3 protein] (PMID 26110921)
- tetraarsenic tetrasulfide promotes the reaction [Arsenic Trioxide results in decreased expression of CASP3 mRNA] (PMID 26110921)
- tetraarsenic tetrasulfide promotes the reaction [Arsenic Trioxide results in increased cleavage of CASP3 protein] (PMID 26110921)
- [tetraarsenic tetrasulfide co-treated with Imatinib Mesylate] results in increased expression of CASP8 mRNA (PMID 19208803)
- [tetraarsenic tetrasulfide co-treated with Imatinib Mesylate] results in increased expression of CBL mRNA (PMID 19208803)
- [Imatinib Mesylate co-treated with tetraarsenic tetrasulfide] results in decreased expression of CCNA2 mRNA (PMID 19208803)
- [Imatinib Mesylate co-treated with tetraarsenic tetrasulfide] results in decreased expression of CCND3 mRNA (PMID 19208803)
- [Imatinib Mesylate co-treated with tetraarsenic tetrasulfide] results in decreased expression of CDK1 mRNA (PMID 19208803)
- [Imatinib Mesylate co-treated with tetraarsenic tetrasulfide] results in decreased expression of CDK4 mRNA (PMID 19208803)
- [tetraarsenic tetrasulfide co-treated with Imatinib Mesylate] results in decreased expression of CFLAR mRNA (PMID 19208803)
- [tetraarsenic tetrasulfide co-treated with Imatinib Mesylate] results in increased expression of CUL1 mRNA (PMID 19208803)
- [tetraarsenic tetrasulfide co-treated with Imatinib Mesylate] results in increased expression of DEDD2 mRNA (PMID 19208803)
- tetraarsenic tetrasulfide promotes the reaction [Imatinib Mesylate results in decreased expression of EIF4EBP1 protein modified form] (PMID 19208803)
- [tetraarsenic tetrasulfide co-treated with Imatinib Mesylate] results in increased expression of FADD mRNA (PMID 19208803)
- [tetraarsenic tetrasulfide co-treated with Imatinib Mesylate] results in increased expression of FBXO16 mRNA (PMID 19208803)
- [tetraarsenic tetrasulfide co-treated with Imatinib Mesylate] results in increased expression of FBXW4P1 mRNA (PMID 19208803)
- [Imatinib Mesylate co-treated with tetraarsenic tetrasulfide] results in decreased expression of GCK mRNA (PMID 19208803)
- tetraarsenic tetrasulfide promotes the reaction [Imatinib Mesylate results in decreased expression of MTOR protein] (PMID 19208803)
- (+)-JQ1 compound inhibits the reaction [tetraarsenic tetrasulfide results in increased expression of MYC protein] (PMID 26586936)
- [Imatinib Mesylate co-treated with tetraarsenic tetrasulfide] results in decreased expression of PDHB mRNA (PMID 19208803)
- Arsenic Trioxide promotes the reaction [tetraarsenic tetrasulfide results in increased degradation of [PML protein mutant form binds to RARA protein mutant form]] (PMID 26110921)
- tetraarsenic tetrasulfide inhibits the reaction [SET protein results in increased expression of [PML protein mutant form binds to RARA protein mutant form]] (PMID 24430359)
- tetraarsenic tetrasulfide promotes the reaction [Arsenic Trioxide results in increased degradation of [PML protein mutant form binds to RARA protein mutant form]] (PMID 26110921)
- tetraarsenic tetrasulfide results in increased degradation of [PML protein mutant form binds to RARA protein mutant form] (PMID 26110921)
- [tetraarsenic tetrasulfide co-treated with Celecoxib] results in decreased expression of PTGS2 protein (PMID 26586936)
- [tetraarsenic tetrasulfide co-treated with Cisplatin] results in decreased expression of PTGS2 protein (PMID 26586936)
- Arsenic Trioxide promotes the reaction [tetraarsenic tetrasulfide results in decreased expression of RELA mRNA] (PMID 26110921)
- Arsenic Trioxide promotes the reaction [tetraarsenic tetrasulfide results in decreased expression of RELA protein] (PMID 26110921)
- tetraarsenic tetrasulfide promotes the reaction [Arsenic Trioxide results in decreased expression of RELA mRNA] (PMID 26110921)
- tetraarsenic tetrasulfide promotes the reaction [Arsenic Trioxide results in decreased expression of RELA protein] (PMID 26110921)
- [tetraarsenic tetrasulfide co-treated with Imatinib Mesylate] results in decreased expression of TNFRSF1B mRNA (PMID 19208803)
- Arsenic Trioxide promotes the reaction [tetraarsenic tetrasulfide results in increased expression of TP53 protein] (PMID 26110921)
- (+)-JQ1 compound promotes the reaction [tetraarsenic tetrasulfide results in increased expression of TP53 protein] (PMID 26586936)
- tetraarsenic tetrasulfide promotes the reaction [Arsenic Trioxide results in increased expression of TP53 protein] (PMID 26110921)
- tetraarsenic tetrasulfide promotes the reaction [(+)-JQ1 compound results in increased expression of TP53 protein] (PMID 26586936)

Effects on cell and tissue processes:
- [Celecoxib co-treated with tetraarsenic tetrasulfide] results in increased cell death, in Colon, Cell Line, Tumor (PMID 26586936)
- Celecoxib promotes the reaction [tetraarsenic tetrasulfide results in increased cell death], in Stomach, Cell Line, Tumor (PMID 26586936)
- Celecoxib promotes the reaction [tetraarsenic tetrasulfide results in increased cell death], in HCT116 Cells (PMID 26586936)
- [Cisplatin co-treated with tetraarsenic tetrasulfide] results in increased cell death, in Colon, Cell Line, Tumor (PMID 26586936)
- Cisplatin promotes the reaction [tetraarsenic tetrasulfide results in increased cell death], in Stomach, Cell Line, Tumor (PMID 26586936)
- Cisplatin promotes the reaction [tetraarsenic tetrasulfide results in increased cell death], in HCT116 Cells (PMID 26586936)
- Irinotecan promotes the reaction [tetraarsenic tetrasulfide results in increased cell death], in Stomach, Cell Line, Tumor (PMID 26586936)
- [(+)-JQ1 compound co-treated with tetraarsenic tetrasulfide] results in increased cell death, in Colon, Cell Line, Tumor (PMID 26586936)
- (+)-JQ1 compound promotes the reaction [tetraarsenic tetrasulfide results in increased cell death], in Stomach, Cell Line, Tumor (PMID 26586936)
- (+)-JQ1 compound promotes the reaction [tetraarsenic tetrasulfide results in increased cell death], in HCT116 Cells (PMID 26586936)
- tetraarsenic tetrasulfide promotes the reaction [Celecoxib results in increased cell death], in Stomach, Cell Line, Tumor (PMID 26586936)
- tetraarsenic tetrasulfide promotes the reaction [Celecoxib results in increased cell death], in HCT116 Cells (PMID 26586936)
- tetraarsenic tetrasulfide promotes the reaction [Cisplatin results in increased cell death], in Stomach, Cell Line, Tumor (PMID 26586936)
- tetraarsenic tetrasulfide promotes the reaction [Cisplatin results in increased cell death], in HCT116 Cells (PMID 26586936)
- tetraarsenic tetrasulfide promotes the reaction [Irinotecan results in increased cell death], in Stomach, Cell Line, Tumor (PMID 26586936)
- tetraarsenic tetrasulfide promotes the reaction [(+)-JQ1 compound results in increased cell death], in Stomach, Cell Line, Tumor (PMID 26586936)
- tetraarsenic tetrasulfide promotes the reaction [(+)-JQ1 compound results in increased cell death], in HCT116 Cells (PMID 26586936)
- tetraarsenic tetrasulfide results in increased cell death, in Stomach, Cell Line, Tumor (PMID 26586936)
- tetraarsenic tetrasulfide results in increased cell death, in HCT116 Cells (PMID 26586936)
- tetraarsenic tetrasulfide results in increased cell death, in Colon, Cell Line, Tumor (PMID 26586936)
- Arsenic Trioxide promotes the reaction [tetraarsenic tetrasulfide results in increased positive regulation of apoptotic process], in Myeloid Progenitor Cells, Cell Line, Tumor (PMID 26110921)
- SET protein inhibits the reaction [tetraarsenic tetrasulfide results in increased positive regulation of apoptotic process], in Myeloid Progenitor Cells, Cell Line, Tumor (PMID 24430359)
- tetraarsenic tetrasulfide promotes the reaction [Arsenic Trioxide results in increased positive regulation of apoptotic process], in Myeloid Progenitor Cells, Cell Line, Tumor (PMID 26110921)
- tetraarsenic tetrasulfide results in increased positive regulation of apoptotic process, in Myeloid Progenitor Cells, Cell Line, Tumor (PMID 24430359, 26110921)
- tetraarsenic tetrasulfide results in decreased positive regulation of cell population proliferation, in Myeloid Progenitor Cells, Cell Line, Tumor (PMID 24430359)
- Arsenic Trioxide promotes the reaction [tetraarsenic tetrasulfide results in decreased positive regulation of G1/S transition of mitotic cell cycle], in Myeloid Progenitor Cells, Cell Line, Tumor (PMID 26110921)
- tetraarsenic tetrasulfide promotes the reaction [Arsenic Trioxide results in decreased positive regulation of G1/S transition of mitotic cell cycle], in Myeloid Progenitor Cells, Cell Line, Tumor (PMID 26110921)
- tetraarsenic tetrasulfide results in decreased positive regulation of G1/S transition of mitotic cell cycle, in Myeloid Progenitor Cells, Cell Line, Tumor (PMID 26110921)
- Arsenic Trioxide promotes the reaction [tetraarsenic tetrasulfide results in increased positive regulation of myeloid leukocyte differentiation], in Myeloid Progenitor Cells, Cell Line, Tumor (PMID 26110921)
- tetraarsenic tetrasulfide promotes the reaction [Arsenic Trioxide results in increased positive regulation of myeloid leukocyte differentiation], in Myeloid Progenitor Cells, Cell Line, Tumor (PMID 26110921)
- tetraarsenic tetrasulfide results in increased positive regulation of myeloid leukocyte differentiation, in Myeloid Progenitor Cells, Cell Line, Tumor (PMID 26110921)
- tetraarsenic tetrasulfide results in increased positive regulation of reactive oxygen species biosynthetic process, in Myeloid Progenitor Cells, Cell Line, Tumor (PMID 26110921)
